# Ptprj
Organism: Mus musculus
Protein name: Receptor-type tyrosine-protein phosphatase eta

Receptors in cell-cell communication lists:
- Sdc2 (Syndecan-2): listed by Baccin 2020; membrane ligand; curators' verdict: correct; PMID 21813734